Regulon: Fur regulon
Organism: Listeria seeligeri serovar 1/2b str. SLCC3954
Source: RegPrecise 3
Regulator type: Transcription factor
Regulation mode: repressor (activator)
Size: 24 genes in 13 operons
Method: comparative genomics reconstruction; positions are relative to the first gene's start codon
Biological process: Iron homeostasis
Effector: Iron ion, (Fe2+)
Regulator family: FUR
Regulator locus tag: lse_1943
Regulog: Fur - Listeriaceae

Regulated operons:
- fepB. Sites: AACGATAATGAAAATCATT at -41 (score 5.2); AATGAAAATCATTTTCAAT at -35 (score 6.1). Genes: fepB (lse_0455): Ferrichrome-binding periplasmic protein precursor (TC 3.A.1.14.3).
- fhuB-fhuG. Site: ATTGATAATTATTATCACC at -59 (score 5.8). Genes: fhuB (lse_1945): Ferrichrome transport system permease protein FhuB (TC 3.A.1.14.3); fhuG (lse_1944): Ferrichrome transport system permease protein FhuG.
- isdG. Sites: ATTGACAATGAGAATCATT at -84 (score 5.4); AATGAGAATCATTATCAAT at -78 (score 6.3). Genes: isdG (lse_0393): Heme-degrading cytoplasmic oxygenase IsdG.
- isdC-isdA-isdE-isdF-ABC-type cobalamin/Fe3+-siderophores transport systems, ATPase components-srtB. Sites: GTTGACAATGATAATCATT at -127 (score 5.6); AATGATAATCATTATCAAT at -121 (score 6.5). Genes: isdC (lse_2166): Haem uptake protein IsdC; isdA (lse_2165): Cell surface protein IsdA, transfers heme from hemoglobin to apo-IsdC; isdE (lse_2164): Heme ABC transporter, haem-binding protein IsdE; isdF (lse_2163): Heme ABC transporter, permease component IsdF; ABC-type cobalamin/Fe3+-siderophores transport systems, ATPase components (lse_2162): Heme transporter analogous to IsdDEF, ATP-binding protein; srtB (lse_2161): Sortase, SrtB family.
- dps. Site: AGTGATAATCATTATAAAC at -34 (score 5.5). Genes: dps (lse_0840): Iron-binding ferritin-like antioxidant protein / Ferroxidase (EC 1.16.3.1).
- fur. Sites: ATTTATAATTATTATAAAC at -92 (score 5.1); AATGATAATGATGATAATT at -59 (score 5.6). Genes: fur (lse_1943): Transcriptional regulator for iron transport and metabolism, Fur family.
- lmo2261-lmo2260. Site: AATGAAAATCATTCTCATA at -66 (score 5.9). Genes: lmo2261 (lse_2240): PaaD-like protein (DUF59) involved in Fe-S cluster assembly; lmo2260 (lse_2239): Acetyltransferase, GNAT family.
- fepB2-fepD2-fepC2. Site: GATGAAAATAATTCTCAAT at -91 (score 5.6). Genes: fepB2 (lse_2331): Ferrichrome-binding periplasmic protein precursor (TC 3.A.1.14.3); fepD2 (lse_2330): Ferrichrome transport system permease protein (TC 3.A.1.14.3); fepC2 (lse_2329): Ferrichrome transport ATP-binding protein (TC 3.A.1.14.3).
- feoA-feoB. Sites: GTTGATAATGATTATCATA at -55 (score 5.9); AATGATTATCATATTCATT at -49 (score 5.7). Genes: feoA (lse_2094): Ferrous iron transport protein A; feoB (lse_2095): Ferrous iron transport protein B.
- porA. Site: AATAGGAATGATTATAAAA at -46 (score 4.4). Genes: porA (lse_0729): Pyruvate-flavodoxin oxidoreductase (EC 1.2.7.-).
- fhuC-PF07992. Sites: ATTGATAATGTTTCTCATT at -146 (score 5.8); ATTGAGAATGATTATCAAC at -43 (score 6). Genes: fhuC (lse_1947): Ferrichrome transport ATP-binding protein FhuC (TC 3.A.1.14.3); PF07992 (lse_1948): Thioredoxin reductase (EC 1.8.1.9).
- fhuA. Sites: GTTGATAATCATTCTCAAT at -138 (score 6); AATGAGAAACATTATCAAT at -35 (score 5.8). Genes: fhuA (lse_1946): Ferrichrome-binding periplasmic protein precursor (TC 3.A.1.14.3).
- katG. Site: TTTAATAATTATTATAAAT at -54 (score 5). Genes: katG (lse_2685): Catalase (EC 1.11.1.6).
